Lactb (MGI:MGI:1933395)
Organism: Mus musculus
Type: Gene Ontology causal activity model

Other statements:
- Lactb (located in mitochondrion (part of brain)) [high throughput direct assay: PMID 14651853]
- Lactb (located in mitochondrion (part of liver)) [high throughput direct assay: PMID 14651853]
- Lactb (located in mitochondrion (part of metanephros)) [high throughput direct assay: PMID 14651853]
- Lactb (located in mitochondrion) [high throughput direct assay: PMID 18614015]